(Rib-ol)1 (*)2 (P)1
KEGG glycan G10558

[Properties]
* Composition: (Rib-ol)1 (*)2 (P)1

[Comment]
* Same as: C00653
